Organism: Homo sapiens
Source: CORUM
Cell line: HeLa cells; HEK293T cells
Purification: coimmunoprecipitation
Reference: PMID 28178521

Subunits (2):
- ERCC2 (ERCC excision repair 2, TFIIH core complex helicase subunit): General transcription and DNA repair factor IIH helicase subunit XPD
- MMS19 (MMS19 cytosolic iron-sulfur assembly component): MMS19 nucleotide excision repair protein homolog

Complex: MMS19-XPD complex
The Fe-S helicase XPD interacts independently and directlywith MMS19. Co-IP experiments with Flag-MMS19 and XPD showed a robust interaction between MMS19 and XPD that was independent of the co-expression of MIP18 and/orCIAO1.
Synonyms: MMS19-ERCC2 complex
Functions: helicase activity; iron-sulfur cluster assembly
Disease: Mutations in the XPD gene result in xeroderma pigmentosum (XP) and trichothiodystrophy (TTD), the phenotypes of which are often intricate (PMID:12820975).
